Curated chemical-gene interactions, Comparative Toxicogenomics Database
Organism: Homo sapiens

The compound results in increased expression of mRNA:
- ASNS, FABP1, GDPD3, HPN, INHBE, LSS, NR0B2, NUPR1, SERPINA3 (PMID 15342952)
- SLPI (PMID 32816093)

The compound results in decreased activity of protein:
- ABCB11 (PMID 23956101)
- ABCB4 (PMID 28437613)
- CYP2C8 (PMID 15601807)
- CYP3A4 (PMID 15482930)
- KCNH2 (PMID 10604956)

The compound results in decreased expression of mRNA:
- SLC2A3, TAGLN (PMID 15342952)
- AP1S1 (PMID 17567588)

The compound results in increased cleavage of protein:
- CASP3, CASP8, CASP9 (PMID 20570632)

The compound binds to protein:
- ACE2 (PMID 33609497)
- HRH1 (PMID 15482930)

The compound analog results in decreased activity of protein:
- ALOX5, CYP3A4 (PMID 15482930)

The compound results in increased activity of protein:
- CASP3 (PMID 20570632)
- CASP7 (PMID 22700542)

The compound analog binds to protein:
- HRH1 (PMID 15482930)

The compound affects the activity of protein:
- KCNH2 (PMID 16278312)

The compound results in decreased expression of protein modified form:
- RPS6 (PMID 20570632)

Interactions in context:
- ABCB1 protein results in increased export of the compound (PMID 12584158)
- the compound inhibits the reaction [ABCB11 protein results in increased transport of Taurocholic Acid] (PMID 24014644)
- ABCC1 protein results in decreased susceptibility to the compound (PMID 22095822)
- the compound inhibits the reaction [ABCC2 protein results in increased export of Fosinopril] (PMID 22095822)
- Dasatinib promotes the reaction [the compound results in increased activity of CASP3 protein] (PMID 20570632)
- midostaurin promotes the reaction [the compound results in increased activity of CASP3 protein] (PMID 20570632)
- Palmitic Acid promotes the reaction [the compound results in increased activity of CASP3 protein] (PMID 22700542)
- Palmitic Acid promotes the reaction [the compound results in increased activity of CASP7 protein] (PMID 22700542)
- CYP2D6 gene polymorphism affects the metabolism of the compound (PMID 15932952)
- CYP2D6 protein affects the metabolism of the compound (PMID 15932952)
- [desloratadine co-treated with the compound] results in decreased activity of KCNH2 protein (PMID 29143966)
- [Ketoconazole co-treated with desloratadine co-treated with the compound] results in decreased activity of KCNH2 protein (PMID 29143966)
- [Ketoconazole co-treated with the compound] results in decreased activity of KCNH2 protein (PMID 29143966)
- the compound binds to and results in decreased activity of KCNH2 protein (PMID 11705456, 9658196)
- the compound inhibits the reaction [KCNH2 protein results in increased transport of Thallium] (PMID 21158687)

Effects on cell and tissue processes:
- the compound results in increased apoptotic process, in Hep G2 Cells (PMID 37103074)
- the compound results in increased apoptotic process, in Hepatocytes, Cell Line, Tumor (PMID 37103074)
- [Raloxifene Hydrochloride co-treated with the compound] promotes the reaction [Sorafenib results in increased apoptotic process], in Hep G2 Cells (PMID 37103074)
- [Raloxifene Hydrochloride co-treated with the compound] promotes the reaction [Sorafenib results in increased apoptotic process], in Hepatocytes, Cell Line, Tumor (PMID 37103074)
- Raloxifene Hydrochloride promotes the reaction [the compound results in increased apoptotic process], in Hep G2 Cells (PMID 37103074)
- Raloxifene Hydrochloride promotes the reaction [the compound results in increased apoptotic process], in Hepatocytes, Cell Line, Tumor (PMID 37103074)
- the compound results in decreased cell population proliferation, in Hep G2 Cells (PMID 37103074)
- [Raloxifene Hydrochloride co-treated with the compound co-treated with Sorafenib] results in decreased cell population proliferation, in Hep G2 Cells (PMID 37103074)
- Raloxifene Hydrochloride promotes the reaction [the compound results in decreased cell population proliferation], in Hep G2 Cells (PMID 37103074)
- the compound promotes the reaction [Raloxifene Hydrochloride promotes the reaction [Sorafenib results in decreased cellular metabolic process]], in Hepatocytes, Cell Line, Tumor (PMID 37103074)
- the compound promotes the reaction [Raloxifene Hydrochloride promotes the reaction [Sorafenib results in decreased cellular metabolic process]], in Hep G2 Cells (PMID 37103074)
- the compound promotes the reaction [Raloxifene Hydrochloride results in decreased cellular metabolic process], in Hepatocytes, Cell Line, Tumor (PMID 37103074)
- the compound promotes the reaction [Raloxifene Hydrochloride results in decreased cellular metabolic process], in Hep G2 Cells (PMID 37103074)
- the compound promotes the reaction [Sorafenib promotes the reaction [Raloxifene Hydrochloride results in decreased cellular metabolic process]], in Hepatocytes, Cell Line, Tumor (PMID 37103074)
- the compound promotes the reaction [Sorafenib promotes the reaction [Raloxifene Hydrochloride results in decreased cellular metabolic process]], in Hep G2 Cells (PMID 37103074)
- the compound promotes the reaction [Sorafenib results in decreased cellular metabolic process], in Hepatocytes, Cell Line, Tumor (PMID 37103074)
- the compound promotes the reaction [Sorafenib results in decreased cellular metabolic process], in Hep G2 Cells (PMID 37103074)
- the compound results in decreased cellular metabolic process, in Hepatocytes, Cell Line, Tumor (PMID 37103074)
- the compound results in decreased cellular metabolic process, in Hep G2 Cells (PMID 37103074)
- Raloxifene Hydrochloride promotes the reaction [the compound promotes the reaction [Sorafenib results in decreased cellular metabolic process]], in Hepatocytes, Cell Line, Tumor (PMID 37103074)
- Raloxifene Hydrochloride promotes the reaction [the compound promotes the reaction [Sorafenib results in decreased cellular metabolic process]], in Hep G2 Cells (PMID 37103074)
- Raloxifene Hydrochloride promotes the reaction [the compound results in decreased cellular metabolic process], in Hepatocytes, Cell Line, Tumor (PMID 37103074)
- Raloxifene Hydrochloride promotes the reaction [the compound results in decreased cellular metabolic process], in Hep G2 Cells (PMID 37103074)
- Raloxifene Hydrochloride promotes the reaction [Sorafenib promotes the reaction [the compound results in decreased cellular metabolic process]], in Hepatocytes, Cell Line, Tumor (PMID 37103074)
- Raloxifene Hydrochloride promotes the reaction [Sorafenib promotes the reaction [the compound results in decreased cellular metabolic process]], in Hep G2 Cells (PMID 37103074)
- Sorafenib promotes the reaction [the compound promotes the reaction [Raloxifene Hydrochloride results in decreased cellular metabolic process]], in Hepatocytes, Cell Line, Tumor (PMID 37103074)
- Sorafenib promotes the reaction [the compound promotes the reaction [Raloxifene Hydrochloride results in decreased cellular metabolic process]], in Hep G2 Cells (PMID 37103074)
- Sorafenib promotes the reaction [the compound results in decreased cellular metabolic process], in Hepatocytes, Cell Line, Tumor (PMID 37103074)
- Sorafenib promotes the reaction [the compound results in decreased cellular metabolic process], in Hep G2 Cells (PMID 37103074)
- Sorafenib promotes the reaction [Raloxifene Hydrochloride promotes the reaction [the compound results in decreased cellular metabolic process]], in Hepatocytes, Cell Line, Tumor (PMID 37103074)
- Sorafenib promotes the reaction [Raloxifene Hydrochloride promotes the reaction [the compound results in decreased cellular metabolic process]], in Hep G2 Cells (PMID 37103074)
- the compound inhibits the reaction [Platelet Activating Factor results in increased leukocyte chemotaxis], in Eosinophils (PMID 8214802)
- the compound results in decreased viral entry into host cell, in HEK293 Cells (PMID 33609497)

Compound: Loratadine (MeSH D017336)
